ModelSEED biochemistry: EC 3.7.1

70 reactions.

rxn00801 | 3-fumarylpyruvate fumarylhydrolase | H2O + 3-Fumarylpyruvate => Pyruvate + H+ + Fumarate | EC 3.7.1.-, 3.7.1.20, 3.7.1.5; KEGG R01085; MetaCyc RXN-10445; Rhea 26168, 26169, 26170, 26171; also called 3-Fumarylpyruvate acylhydrolase; 3-fumarylpyruvate hydrolase
rxn01895 | 2-Hydroxy-6-oxonona-2,4-diene-1,9-dioate succinylhydrolase | H2O + 2-Hydroxy-6-oxonona-2,4-diene-1,9-dioate => Succinate + H+ + Oxopent-4-enoate | EC 3.7.1.-, 3.7.1.14; dG'0 -12.7 +/- 0.7 kcal/mol (eQuilibrator); KEGG R02603; MetaCyc MHPCHYDROL-RXN; BiGG HKNDDH; Rhea 24789, 24790, 24791, 24792, 34187, 34188; also called (2E,4Z)-2-hydroxy-6-oxona-2,4-dienedioate succinylhydrolase; 2-hydroxy-6-ketonona-2,4-dienedioic acid hydrolase; 2-hydroxy-6-oxonona-2,4-dienedioate hydrolase; mhpC (gene name)
rxn03096 | rxn03096 | H2O + 4-Carboxy-2-hydroxymuconate semialdehyde <=> Formate + H+ + 4-Carboxy-2-oxo-4-pentanoate | EC 3.7.1.-
rxn03486 | R05138 | H2O + 2-Hydroxy-6-oxo-hept-2,4-dienoate => Acetate + H+ + Oxopent-4-enoate | EC 3.7.1.-; dG'0 -13.9 +/- 0.5 kcal/mol (eQuilibrator); KEGG R05138; BiGG HMSH3; Rhea 59220, 59221, 59222, 59223; also called 2-hydroxymuconic semi-aldehyde (m-xylene)
rxn03662 | 2-hydroxy-6-oxo-6-(2-hydroxyphenoxy)-hexa-2,4-dienoate benzoylhydrolase | H2O + 2-Hydroxy-6-oxo-6-(2-hydroxyphenoxy)-hexa-2,4-dienoate => H+ + Catechol + 2-Hydroxymuconate | EC 3.7.1.-, 3.7.1.8; dG'0 -12.2 +/- 0.8 kcal/mol (eQuilibrator); KEGG R05361; MetaCyc R605-RXN; Rhea 42480, 42481, 42482, 42483; also called 2-Hydroxy-6-oxo-6-(2-hydroxyphenoxy)-hexa-2,4-dienoate; benzoylhydrolase
rxn03664 | rxn03664 | H2O + Cl- + 6-Oxo-2-hydroxy-7-(4'-chlorophenyl)-3,8,8-trichloroocta-2E,4E,7E- trienoate <=> 2-(4'-Chlorophenyl)-3,3-dichloropropenoate + 2-Hydroxy-3-chloropenta-2,4-dienoate | EC 3.7.1.-; not balanced as written (MI:Cl:-1/H:-1)
rxn03665 | 2-Hydroxy-6-oxo-7-methylocta-2,4-dienoate acylhydrolase | H2O + 2-Hydroxy-6-oxo-7-methylocta-2,4-dienoate => H+ + Oxopent-4-enoate + Isobutyrate | EC 3.7.1.-; dG'0 -12.3 +/- 0.6 kcal/mol (eQuilibrator); KEGG R05364
rxn03666 | 2-hydroxy-6-oxo-(2'-aminophenyl)-hexa-2,4-dienoate benzoylhydrolase | H2O + 2-Hydroxy-6-oxo-(2'-aminophenyl)-hexa-2,4-dienoate => H+ + Anthranilate + Oxopent-4-enoate | EC 3.7.1.-, 3.7.1.13; dG'0 -12.3 +/- 0.6 kcal/mol (eQuilibrator); KEGG R05365; MetaCyc RXN-11543; Rhea 27870, 27871, 27872, 27873; also called (2E,4E)-6-(2-aminophenyl)-2-hydroxy-6-oxohexa-2,4-dienoate acylhydrolase; 2-hydroxy-6-oxo-6-(2-aminophenyl)hexa-2,4-dienoate hydrolase; CarC
rxn03667 | 2-Hydroxy-6-oxo-octa-2,4-dienoate acylhydrolase | H2O + 2-Hydroxy-6-oxo-octa-2,4-dienoate => H+ + Propionate + Oxopent-4-enoate | EC 3.7.1.-; dG'0 -14.8 +/- 0.7 kcal/mol (eQuilibrator); KEGG R05366
rxn03873 | R05594 | H+ + 3-Hydroxypimelyl-CoA => 2 H2O + 6-Ketoxycyclohex-1-ene-1-carboxyl-CoA | EC 3.7.1.-, 3.7.1.21; KEGG R05594; MetaCyc OAHTHAUERA-RXN; Rhea 39651, 39652, 39653, 39654; also called 6-oxocyclohex-1-ene-1-carbonyl-CoA hydrolase (decyclizing)
rxn03931 | R503-RXN.c | H2O + DKDI <=> H+ + DKH | EC 3.7.1.-; MetaCyc R503-RXN; BiGG DKDID; also called D-2,3-Diketo 4-deoxy-epi-inositol dehydratase
rxn04238 | R06371 | H2O + 4-Isopropenyl-2-oxy-cyclohexanecarboxyl-CoA <=> H+ + 3-Isopropenylpimelyl-CoA | EC 3.7.1.-; KEGG R06371
rxn04604 | R06789 | H2O + 2-Hydroxy-6-ketononatrienedioate => H+ + Fumarate + Oxopent-4-enoate | EC 3.7.1.-, 3.7.1.14; KEGG R06789; MetaCyc RXN-12070; BiGG HKNTDH; Rhea 25046, 25047, 25048, 25049, 34191, 34192; also called (2E,4Z)-2-hydroxy-6-oxona-2,4-dienedioate succinylhydrolase; (2Z,4E,7E)-2-Hydroxy-6-oxonona-2,4,7-triene-1,9-dioate fumarylhydrolase; 2-hydroxy-6-ketononotrienedioate hydrolase; 2-hydroxy-6-oxonona-2,4-dienedioate hydrolase
rxn05974 | 5-hydroxy-2,4-dioxopentanoate glycolylhydrolase | H2O + (4S)-5-Hydroxy-2,4-dioxopentanoate => Pyruvate + H+ + Glycolate | EC 3.7.1.-; dG'0 -16.4 +/- 0.6 kcal/mol (eQuilibrator); KEGG R01335; MetaCyc RXN-22815
rxn06905 | R05363 | H2O + 6-Oxo-2-hydroxy-7-(4'-chlorophenyl)-3,8,8-trichloroocta-2E,4E,7E- trienoate => H+ + 2-(4'-Chlorophenyl)-3,3-dichloropropenoate + 2-Hydroxy-3-chloropenta-2,4-dienoate | EC 3.7.1.-; dG'0 -12.3 +/- 0.6 kcal/mol (eQuilibrator); KEGG R05363
rxn07346 | 2,6-dihydroxypseudooxynicotinehydrolase | H2O + 2,6-Dihydroxypseudooxynicotine => H+ + 2,6-Dihydroxypyridine + 4-Methylaminobutyrate | EC 3.7.1.-, 3.7.1.19; dG'0 -11.5 +/- 0.6 kcal/mol (eQuilibrator); KEGG R07515; MetaCyc R181-RXN; Rhea 34167, 34168, 34169, 34170; also called 2,6-dihydroxypseudooxynicotine hydrolase
rxn07609 | R07802 | H2O + 2-Hydroxy-6-oxo-6-(2-carboxyphenyl)-hexa-2,4-dienoate => H+ + Oxopent-4-enoate + Phthalate | EC 3.7.1.-; dG'0 -12.3 +/- 0.6 kcal/mol (eQuilibrator); KEGG R07802
rxn07622 | R07831 | H2O + Dihydrophloroglucinol => 3-Hydroxy-5-oxohexanoate | EC 3.7.1.-; KEGG R07831; MetaCyc R6-RXN
rxn11610 | R04488 | H2O + 4-Carboxy-2-hydroxymuconate semialdehyde => Formate + H+ + 4-Methylene-2-oxoglutarate | EC 3.7.1.-; dG'0 -14.0 +/- 0.5 kcal/mol (eQuilibrator); KEGG R04488
rxn12147 | 3D-(3,5/4)-Trihydroxycyclohexane-1,2-dione acylhydrolase (decyclizing) | H+ + 5-Deoxy glucuronic acid => H2O + DKDI | EC 3.7.1.-, 3.7.1.22; KEGG R08603; MetaCyc RXN-14149; BiGG R08504; Rhea 25836, 25837, 25838, 25839; also called 3D-(3,5/4)-Trihydroxycyclohexane-1,2-dione hydrolase
rxn16100 | R09238 | H2O + cis,cis-2,4-Dihydroxy-5-methyl-6-oxo-2,4-hexadienoate => Pyruvate + H+ + (S)-Methylmalonate semialdehyde | EC 3.7.1.-; KEGG R09238
rxn16314 | 6-hydroxy-3-succinoylpyridine hydrolase | H2O + 6-Hydroxy-3-succinoylpyridine <=> 4-Oxobutanoate + 2,5-Dihydroxypyridine | EC 3.7.1.-; dG'0 3.5 +/- 0.7 kcal/mol (eQuilibrator); KEGG R09472
rxn17395 | 2-hydroxy-6-oxohepta-2,4-dienoate hydrolase | H2O + 2-Hydroxy-6-oxo-hept-2,4-dienoate => Acetate + H+ + 2-keto-4-pentenoate | EC 3.7.1.-; dG'0 -18.5 +/- 0.5 kcal/mol (eQuilibrator); MetaCyc 2-OH-6-OXOHEPTA-2-4-DIENOATE-HYDR-RXN
rxn23428 | 2-hydroxy-6-oxo-nona-2,4-dienoate hydrolase | H2O + (2Z,4Z)-2-hydroxy-6-oxonona-2,4-dienoic acid => H+ + Butyrate + 2-keto-4-pentenoate | EC 3.7.1.-; MetaCyc RXN-13157
rxn23590 | 6-oxocamphor hydrolase | H+ + (1S)-alpha-campholonate (enol form) => H2O + 6-oxocamphor | EC 3.7.1.-, 3.7.1.18; MetaCyc RXN-13332; Rhea 33415, 33416, 33417, 33418
rxn23629 | maleylpyruvate hydrolase | H2O + Maleylpyruvate => Pyruvate + H+ + Fumarate | EC 3.7.1.-; MetaCyc RXN-13372
rxn24185 | RXN-668.c | H2O + 2-Hydroxy-6-oxo-7-methylocta-2,4-dienoate => H+ + Isobutyrate + 2-keto-4-pentenoate | EC 3.7.1.-; dG'0 -16.8 +/- 0.6 kcal/mol (eQuilibrator); MetaCyc RXN-668
rxn41136 | unnamed reaction | H2O + 4-hydroxy-2-keto-5-methyl-6-oxo-3-hexenoate => Pyruvate + H+ + 3-Oxo-2-methylpropanoate | EC 3.7.1.-; MetaCyc RXN-8824
rxn42251 | unnamed reaction | H2O + 2,4-diacetylphloroglucinol => Acetate + H+ + 2',4',6'-trihydroxyacetophenone | EC 3.7.1.n; dG'0 -13.7 +/- 0.6 kcal/mol (eQuilibrator); MetaCyc RXN-19598; Rhea 59184, 59185, 59186, 59187
rxn45009 | unnamed reaction | H2O + 2,4,6-trioxohexanoate => Formate + H+ + Acetylpyruvate | EC 3.7.1.M3; dG'0 -10.0 +/- 0.5 kcal/mol (eQuilibrator); MetaCyc RXN-17561
rxn45582 | unnamed reaction | H2O + 3-hydroxy-4-methyl-L-kynurenine => L-Alanine + H+ + 3-Hydroxy-4-methylanthranilate | EC 3.7.1.M2; dG'0 -13.9 +/- 0.6 kcal/mol (eQuilibrator); MetaCyc RXN-17500; Rhea 57348, 57349, 57350, 57351
rxn00244 | Oxaloacetate acetylhydrolase | H2O + Oxaloacetate => Acetate + H+ + Oxalate | EC 3.7.1.1; KEGG R00338; MetaCyc OXALOACETASE-RXN; Rhea 24432, 24433, 24434, 24435; also called oxalacetic hydrolase; oxaloacetase
rxn00993 | 4-fumarylacetoacetate fumarylhydrolase | H2O + Fumarylacetoacetate => H+ + Fumarate + Acetoacetate | EC 3.7.1.2; KEGG R01364; MetaCyc FUMARYLACETOACETASE-RXN; BiGG FUMAC, FUMACA, U60; Rhea 10244, 10245, 10246, 10247; also called 4-Fumarylacetoacetate fumarylhydrola; Fumarylacetoacetase; beta-diketonase; fumarylacetoacetate hydrolase
rxn33228 | Fumarylacetoacetase | H2O + Fumarylacetoacetate => H+ + Fumarate + Acetoacetate | EC 3.7.1.2; KEGG R01364; MetaCyc FUMARYLACETOACETASE-RXN; BiGG FUMAC, FUMACA, U60; Rhea 10244, 10245, 10246, 10247; also called 4-Fumarylacetoacetate fumarylhydrola; 4-fumarylacetoacetate fumarylhydrolase; beta-diketonase; fumarylacetoacetate hydrolase; obsolete duplicate of rxn00993, rxn33239, rxn38105, rxn38106
rxn33239 | Fumarylacetoacetase | H2O + Fumarylacetoacetate => H+ + Fumarate + Acetoacetate | EC 3.7.1.2; KEGG R01364; MetaCyc FUMARYLACETOACETASE-RXN; BiGG FUMAC, FUMACA, U60; Rhea 10244, 10245, 10246, 10247; also called 4-Fumarylacetoacetate fumarylhydrola; 4-fumarylacetoacetate fumarylhydrolase; beta-diketonase; fumarylacetoacetate hydrolase; obsolete duplicate of rxn00993, rxn33228, rxn38105, rxn38106
rxn38105 | FUMARYLACETOACETASE-RXN.d | H2O + Fumarylacetoacetate => H+ + Fumarate + Acetoacetate | EC 3.7.1.2; KEGG R01364; MetaCyc FUMARYLACETOACETASE-RXN; BiGG FUMAC, FUMACA, U60; Rhea 10244, 10245, 10246, 10247; also called 4-Fumarylacetoacetate fumarylhydrola; 4-fumarylacetoacetate fumarylhydrolase; Fumarylacetoacetase; beta-diketonase; obsolete duplicate of rxn00993, rxn33228, rxn33239, rxn38106
rxn38106 | FUMARYLACETOACETASE-RXN.n | H2O + Fumarylacetoacetate => H+ + Fumarate + Acetoacetate | EC 3.7.1.2; KEGG R01364; MetaCyc FUMARYLACETOACETASE-RXN; BiGG FUMAC, FUMACA, U60; Rhea 10244, 10245, 10246, 10247; also called 4-Fumarylacetoacetate fumarylhydrola; 4-fumarylacetoacetate fumarylhydrolase; Fumarylacetoacetase; beta-diketonase; obsolete duplicate of rxn00993, rxn33228, rxn33239, rxn38105
rxn00728 | L-Kynurenine hydrolase | H2O + L-Kynurenine => L-Alanine + H+ + Anthranilate | EC 3.7.1.3; dG'0 -13.9 +/- 0.6 kcal/mol (eQuilibrator); KEGG R00987; MetaCyc KYNURENINASE-RXN; BiGG KYN, KYNASE2, YLR231C_1; Rhea 16813, 16814, 16815, 16816; also called Kynureninase
rxn01930 | 3-Hydroxy-L-kynurenine hydrolase | H2O + 3-Hydroxy-L-kynurenine => L-Alanine + H+ + 3-Hydroxyanthranilate | EC 3.7.1.3; dG'0 -13.9 +/- 0.6 kcal/mol (eQuilibrator); KEGG R02668; BiGG HKYNH
rxn02767 | Formylkynurenine hydrolase | H2O + N-Formylkynurenine => L-Alanine + H+ + Formylanthranilate | EC 3.7.1.3; dG'0 -13.9 +/- 0.6 kcal/mol (eQuilibrator); KEGG R03936
rxn13182 | 3-HYDROXY-KYNURENINASE-RXN.c | H2O + 3-Hydroxykynurenine => L-Alanine + H+ + 3-Hydroxyanthranilate | EC 3.7.1.3; dG'0 -13.9 +/- 0.6 kcal/mol (eQuilibrator); MetaCyc 3-HYDROXY-KYNURENINASE-RXN; BiGG YLR231C_2; Rhea 25143, 25144, 25145, 25146; also called Kynureninase
rxn19993 | L-kynurenine hydrolase | H2O + Kynurenine => L-Alanine + H+ + Anthranilate | EC 3.7.1.3; dG'0 -13.9 +/- 0.6 kcal/mol (eQuilibrator); MetaCyc KYNURENINASE-RXN; also called kynureninase
rxn02077 | Phloretin 1,3,5-trihydroxy-benzenehydrolase | H2O + Phloretin => H+ + Phloretate + Phloroglucinol | EC 3.7.1.4; dG'0 -11.9 +/- 0.6 kcal/mol (eQuilibrator); KEGG R02901; MetaCyc PHLORETIN-HYDROLASE-RXN; Rhea 23396, 23397, 23398, 23399; also called 2',4,4',6'-tetrahydroxydehydrochalcone 1,3,5-trihydroxybenzenehydrolase; lactase-phlorizin hydrolase; phloretin hydrolase
rxn05856 | 3-Acylpyruvate acylhydrolase | H2O + 3-Acylpyruvate <=> Pyruvate + Carboxylic acid | EC 3.7.1.5; KEGG R00543
rxn19070 | acylpyruvate hydrolase | H2O + 3-Acyl-pyruvates <=> Pyruvate + Carboxylates | EC 3.7.1.5; MetaCyc ACYLPYRUVATE-HYDROLASE-RXN; also called 3-acylpyruvate acylhydrolase
rxn00233 | 2,4-dioxopentanoate acetylhydrolase | H2O + Acetylpyruvate => Pyruvate + Acetate + H+ | EC 3.7.1.6; dG'0 -13.8 +/- 0.5 kcal/mol (eQuilibrator); KEGG R00324; MetaCyc ACETYLPYRUVATE-HYDROLASE-RXN; Rhea 16097, 16098, 16099, 16100; also called Acetylpyruvate acetylhydrolase; acetylpyruvate hydrolase
rxn02683 | Nonane-4,6-dione acylhydrolase | H2O + Nonane-4,6-dione => H+ + Butyrate + 2-Pentanone | EC 3.7.1.7; KEGG R03781; MetaCyc BETA-DIKETONE-HYDROLASE-RXN; Rhea 11908, 11909, 11910, 11911; also called beta-diketone hydrolase; oxidized PVA hydrolase
rxn01898 | 2,6-dioxo-6-phenylhexa-3-enoate benzoylhydrolase | H2O + 2,6-Dioxo-6-phenylhexa-3-enoate => H+ + Benzoate + Oxopent-4-enoate | EC 3.7.1.8; dG'0 -8.5 +/- 0.5 kcal/mol (eQuilibrator); KEGG R02606
rxn03660 | 2-Hydroxy-6-oxo-6-(4'-chlorophenyl)-hexa-2,4-dienoate benzoylhydrolase | H2O + 2-Hydroxy-6-oxo-6-(4'-chlorophenyl)-hexa-2,4-dienoate => H+ + Oxopent-4-enoate + 4-Chlorobenzoate | EC 3.7.1.8; KEGG R05359; also called 2-Hydroxy-6-oxo-6-(4'-chlorophenyl)-hexa-2,4-dienoate; benzoylhydrolase
rxn03661 | 2-hydroxy-6-oxo-6-(2-hydroxyphenyl)-hexa-2,4-dienoate benzoylhydrolase | H2O + 2-Hydroxy-6-oxo-6-(2-hydroxyphenyl)-hexa-2,4-dienoate => H+ + Oxopent-4-enoate + SALC | EC 3.7.1.8; dG'0 -12.2 +/- 0.6 kcal/mol (eQuilibrator); KEGG R05360; Rhea 42468, 42469, 42470, 42471; also called 2-Hydroxy-6-oxo-6-(2-hydroxyphenyl)-hexa-2,4-dienoate; benzoylhydrolase
rxn18912 | 2,6-dioxo-6-phenylhexa-3-enoate benzoylhydrolase | H2O + 2,6-Dioxo-6-phenylhexa-3-enoate => H+ + Benzoate + 2-keto-4-pentenoate | EC 3.7.1.8; dG'0 -13.0 +/- 0.5 kcal/mol (eQuilibrator); MetaCyc 3.7.1.8-RXN; also called 2,6-dioxo-6-phenylhexa-3-enoate hydrolase; HOHPDA hydrolase
rxn20768 | R608-RXN.c | H2O + 2-Hydroxy-6-oxo-6-(2-hydroxyphenyl)-hexa-2,4-dienoate => H+ + SALC + 2-keto-4-pentenoate | EC 3.7.1.8; dG'0 -16.7 +/- 0.6 kcal/mol (eQuilibrator); MetaCyc R608-RXN
rxn23440 | RXN-13171.c | H2O + 2-hydroxy-6-oxo-6-(2,3-dihydroxyphenyl)-hexa-2,4-dienoate => H+ + 2,3-Dihydroxybenzoate + 2-keto-4-pentenoate | EC 3.7.1.8; dG'0 -16.7 +/- 0.6 kcal/mol (eQuilibrator); MetaCyc RXN-13171
rxn41458 | unnamed reaction | H2O + 2-hydroxy-6-oxo-6-(2,3-dihydroxyphenyl)-hexa-2,4-dienoate => H+ + 2,3-Dihydroxybenzoate + (2Z)-2-hydroxypenta-2,4-dienoate | EC 3.7.1.8; dG'0 -12.2 +/- 0.6 kcal/mol (eQuilibrator); MetaCyc RXN-13171
rxn01896 | 2-hydroxymuconate-semialdehyde formylhydrolase | H2O + 2-Hydroxymuconic semialdehyde => Formate + H+ + Oxopent-4-enoate | EC 3.7.1.9; dG'0 -9.5 +/- 0.5 kcal/mol (eQuilibrator); KEGG R02604; BiGG HMSH; Rhea 14549, 14550, 14551, 14552; also called 2-hydroxymuconic semi-aldehyde
rxn03608 | 2-Hydroxy-5-methyl-cis,cis-muconic semialdehyde formylhydrolase | H2O + 2-Hydroxy-5-methyl-cis,cis-muconic semialdehyde => Formate + H+ + 2-Oxohex-trans-4-enoate | EC 3.7.1.9; dG'0 -13.7 +/- 0.7 kcal/mol (eQuilibrator); KEGG R05296
rxn03663 | 2-hydroxy-6-oxoocta-2,4,7-trienoate formylhydrolase | H2O + 2-Hydroxy-6-oxoocta-2,4,7-trienoate => H+ + Acrylate + Oxopent-4-enoate | EC 3.7.1.9; dG'0 -12.3 +/- 0.6 kcal/mol (eQuilibrator); KEGG R05362
rxn04096 | 2-Hydroxy-5-methyl-cis,cis-muconic-semialdehyde formylhydrolase | H2O + 2-Hydroxy-5-methyl-cis,cis-muconic semialdehyde => Formate + H+ + 2-Hydroxy-cis-hex-2,4-dienoate | EC 3.7.1.9; dG'0 -9.8 +/- 0.6 kcal/mol (eQuilibrator); KEGG R05865; BiGG HMSH2; also called 2-hydroxymuconic semi-aldehyde (p-xylene)
rxn18913 | HOD hydrolase | H2O + 2-Hydroxymuconic semialdehyde => Formate + H+ + 2-keto-4-pentenoate | EC 3.7.1.9; dG'0 -14.0 +/- 0.5 kcal/mol (eQuilibrator); MetaCyc 3.7.1.9-RXN; also called 2-hydroxy-6-oxohepta-2,4-dienoate hydrolase; 2-hydroxymuconate-semialdehyde formylhydrolase; 2-hydroxymuconate-semialdehyde hydrolase; 2-hydroxymuconic semialdehyde hydrolase
rxn41021 | unnamed reaction | H2O + 2-Hydroxymuconic semialdehyde => Formate + H+ + (2Z)-2-hydroxypenta-2,4-dienoate | EC 3.7.1.9; dG'0 -9.5 +/- 0.5 kcal/mol (eQuilibrator); MetaCyc 3.7.1.9-RXN
rxn02298 | Cyclohexane-1,3-dione acylhydrolase (decyclizing) | H2O + Dihydroresorcinol => 5-Oxohexanoate | EC 3.7.1.10; KEGG R03211; MetaCyc CYCLOHEXANE-13-DIONE-HYDROLASE-RXN; Rhea 16473, 16474, 16475, 16476; also called 1,3-cyclohexanedione hydrolase; cyclohexane-1,3-dione hydrolase
rxn03456 | cyclohexane-1,2-dione acylhydrolase (decyclizing) | H+ + 6-Oxohexanoate <=> H2O + Cyclohexan-1,2-dione | EC 3.7.1.11; KEGG R05100; MetaCyc RXN-11050; Rhea 26514, 26515, 26516, 26517; also called cyclohexane-1,2-dione hydrolase
rxn07586 | cobalt-precorrin 5A acylhydrolase | H2O + Cobalt-precorrin 5 <=> Acetaldehyde + Cobalt-precorrin 5B | EC 3.7.1.12; KEGG R07772; MetaCyc RXN-8763; BiGG COPREC5AHy; also called CbiG (gene name); Cobalt-precorrin5A hydrolase; cobalt-precorrin 5A hydrolase
rxn30256 | Cobalt-precorrin5A hydrolase | H2O + Cobalt-precorrin 5 <=> Acetaldehyde + Cobalt-precorrin 5B | EC 3.7.1.12; KEGG R07772; MetaCyc RXN-8763; BiGG COPREC5AHy; also called CbiG (gene name); cobalt-precorrin 5A acylhydrolase; cobalt-precorrin 5A hydrolase; obsolete duplicate of rxn07586
rxn39858 | cobalt-precorrin 5A acylhydrolase | H2O + Cobalt-precorrin 5A <=> Acetaldehyde + Cobalt-precorrin 5B | EC 3.7.1.12; KEGG R07772; MetaCyc RXN-8763
rxn42019 | unnamed reaction | H2O + 2-Hydroxy-6-ketononatrienedioate => H+ + Fumarate + (2Z)-2-hydroxypenta-2,4-dienoate | EC 3.7.1.14; MetaCyc RXN-12070
rxn16676 | (+)-beta-caryophyllene hydrolase [cyclizing, (+)-caryolan-1-ol-forming] | H2O + (+)-beta-Caryophyllene <=> (+)-Caryolan-1-ol | EC 3.7.1.15, 4.2.1.138; KEGG R09835; MetaCyc RXN-12775; Rhea 31795, 31796, 31797, 31798; also called (+)-caryolan-1-ol synthase; GcoA
rxn16721 | 4,5:9,10-diseco-3-hydroxy-5,9,17-trioxoandrosta-1(10),2-diene-4-oate hydrolase ( (2Z,4Z)-2-hydroxyhexa-2,4-dienoate-forming) | H2O + 3-Hydroxy-5,9,17-trioxo-4,5:9,10-disecoandrosta-1(10),2-dien-4-oate => H+ + 3-[(3aS,4S,7aS)-7a-Methyl-1,5-dioxo-octahydro-1H-inden-4-yl]propanoate + (2Z,4Z)-2-Hydroxyhexa-2,4-dienoate | EC 3.7.1.17; dG'0 -12.6 +/- 0.6 kcal/mol (eQuilibrator); KEGG R09883; MetaCyc RXN-12718; also called 4,5-9,10-diseco-3-hydroxy-5,9,17-trioxoandrosta-1(10),2-diene-4-oate hydrolase
rxn39986 | bornane-2,6-dione hydrolase | H2O + 6-oxocamphor <=> H+ + [(1S)-4-Hydroxy-2,2,3-trimethylcyclopent-3-enyl]acetate | EC 3.7.1.18; KEGG R10051
rxn20920 | maleylpyruvate hydrolase | H2O + Maleylpyruvate => Pyruvate + H+ + Maleate | EC 3.7.1.23; MetaCyc RXN-10447; Rhea 47956, 47957, 47958, 47959